lrrtm4l2 (ZFIN:ZDB-GENE-080327-14)
Organism: Danio rerio
Type: Gene Ontology causal activity model

Annotated activities:
- lrrtm4l2 has identical protein binding [direct assay: PMID 19765300]
- lrrtm4l2 has protein binding [physical interaction: PMID 19765300]